Compound: L-Tyrosyl-[pcp]
KEGG compound C12461

Properties
  Formula: C9H10NO2SR

Reactions
  L-Tyrosine + Peptidyl-carrier protein + ATP <=> L-Tyrosyl-[pcp] + AMP + Diphosphate (R06751)
  L-Tyrosyl-[pcp] + Oxygen <=> beta-Hydroxy-L-tyrosyl-[pcp] + H2O (R06752)

Pathways
  Novobiocin biosynthesis (map00401)
  Metabolic pathways (map01100)
  Biosynthesis of secondary metabolites (map01110)

Comment
  Generic compound in reaction hierarchy
  R = PCP (peptidyl carrier protein)

Cross-references
  PubChem: 582851
